Spheroplast protein Y (spy, b1743, UniProt P77754)

Organism: Escherichia coli K-12 MG1655
General function: chaperone-mediated protein folding
Specific function: Could be involved in zinc resistance or another aspect of zinc metabolism.

Gene Ontology:
Function: chaperone-mediated protein folding; outer membrane-bounded periplasmic space